Adenosylcobalamin biosynthesis in Escherichia coli O45:K1 (strain S88 / ExPEC)

Class: Cofactor biosynthesis

Sub-pathway: adenosylcobalamin from cob(II)yrinate a,c-diamide
Step 7 of 7: Adenosylcobinamide-GDP ribazoletransferase, gene cobS (ECS88_2057), UniProt B7MDB8, EC 2.7.8.26
  alpha-ribazole + adenosylcob(III)inamide-GDP = adenosylcob(III)alamin + GMP + H(+) [RHEA:16049]
  alpha-ribazole 5'-phosphate + adenosylcob(III)inamide-GDP = adenosylcob(III)alamin 5'-phosphate + GMP + H(+) [RHEA:23560]
  Cofactors: Mg(2+)
  Location: Cell inner membrane; Multi-pass membrane protein
  Evidence for the pathway: by sequence model

Sub-pathway: precorrin-2 from uroporphyrinogen III
Step 1 of 1: Siroheme synthase, gene cysG (ECS88_3759), UniProt B7MCY5, EC 2.1.1.107, 1.3.1.76, 4.99.1.4
  uroporphyrinogen III + 2 S-adenosyl-L-methionine = precorrin-2 + 2 S-adenosyl-L-homocysteine + H(+) [RHEA:32459]
  precorrin-2 + NAD(+) = sirohydrochlorin + NADH + 2 H(+) [RHEA:15613]
  siroheme + 2 H(+) = sirohydrochlorin + Fe(2+) [RHEA:24360]
  Function: Multifunctional enzyme that catalyzes the SAM-dependent methylations of uroporphyrinogen III at position C-2 and C-7 to form precorrin-2 via precorrin-1. Then it catalyzes the NAD-dependent ring dehydrogenation of precorrin-2 to yield sirohydrochlorin. Finally, it catalyzes the ferrochelation of sirohydrochlorin to yield siroheme.
  Evidence for the pathway: by sequence model

Sub-pathway: sirohydrochlorin from precorrin-2
Step 1 of 1: Siroheme synthase, gene cysG (ECS88_3759), UniProt B7MCY5, EC 2.1.1.107, 1.3.1.76, 4.99.1.4
  uroporphyrinogen III + 2 S-adenosyl-L-methionine = precorrin-2 + 2 S-adenosyl-L-homocysteine + H(+) [RHEA:32459]
  precorrin-2 + NAD(+) = sirohydrochlorin + NADH + 2 H(+) [RHEA:15613]
  siroheme + 2 H(+) = sirohydrochlorin + Fe(2+) [RHEA:24360]
  Function: Multifunctional enzyme that catalyzes the SAM-dependent methylations of uroporphyrinogen III at position C-2 and C-7 to form precorrin-2 via precorrin-1. Then it catalyzes the NAD-dependent ring dehydrogenation of precorrin-2 to yield sirohydrochlorin. Finally, it catalyzes the ferrochelation of sirohydrochlorin to yield siroheme.
  Evidence for the pathway: by sequence model
